Activation of Cyp2E1 leads to Hepatocytotoxicity
Key event relationship 1515, AOP-Wiki
Upstream event: Activation of Cyp2E1
Downstream event: Hepatocytotoxicity

Taxa (evidence): Rodentia sp. (high)
Life stages: All life stages (high)
Sex: Mixed (high)

Part of:
- Cyp2E1 Activation Leading to Liver Cancer (AOP 220)

Description:
Metabolism of xenobiotics by cytochrome P450 mono-oxygenases produces reactive metabolites. Under normal circumstances, these metabolites immediately become conjugated to molecules like glutathione or glucuronic acid, which facilitates their excretion. However, these metabolites can react with off-target cellular molecules, which in extreme cases (e.g., at toxic doses or following glutathione depletion during periods of oxidative stress) cause damage that results in hepatotoxicity. Typically, the unmetabolised Cyp2E1 substrates are inert, whereas their metabolites are highly cytotoxic; e.g., furan and its metabolite cis-2-butene-1,4-dial (BDA); ethanol (EtOH) and acetaldehyde; carbon tetrachloride and trichloromethyl radical (which forms the trichloromethyl peroxy radical); and, chloroform and phosgene. Lipid peroxidation in the context of Cyp2E1 has been reviewed (Caro and Cederbaum 2004). Moreover, chronic exposure to Cyp2E1 agonists depletes of conjugating enzymes and diminishes capacity to deal with reactive metabolites in the cell.

Biological plausibility:
Strong. Metabolite-dependent toxicity and adduct formation are well known side-effects of cytochrome P450 mono-oxygenase metabolism of xenobiotics in the liver. Because primary metabolites are more reactive than the parent compound, they often create adducts to cellular proteins or DNA. In both cases, this prevents the normal functioning of the molecules. In extreme cases this will lead to hepatocytotoxicity due to: (1) the large number of adducts, (2) the loss of function of important cellular proteins and the related cellular processes, and (3) the loss of function of important genes due to DNA damage and mutation.

Empirical evidence:
Strong. There is a large amount of published data that demonstrate the cytotoxic effects of Cyp2E1 substrates following metabolic activation.
Cyp2E1 converts furan to BDA. While furan can be tolerated by cells at extremely high doses, BDA is cytotoxic at much lower doses (Kellert, et al. 2008). Furan treatment causes dose-dependent increases in hepatotoxicity in mice (Moser, et al. 2009), which can be prevented by co-treatment with a Cyp2E1 inhibitor (Fransson-Steen, et al. 1997).
Cyp2E1 converts carbon tetrachloride to the trichloromethyl radical. Trichloromethyl radical reacts with oxygen to form the trichloromethyl peroxy radical. Carbon tetrachloride-dependent cytotoxicity is preventable by pre-treatment with cytochrome P450 inhibitors (Bechtold, et al. 1982, Letteron, et al. 1990, Martinez, et al. 1995), and is exacerbated in cells that over-express Cyp2E1 (Takahashi, et al. 2002). Carbon tetrachloride produces hepatotoxicity in wild-type mice, but not in Cyp2E1-null mice (Wong, et al. 1998).
Cyp2E1 converts chloroform to phosgene. Phosgene protein adducts are co-localized to regions of chloroform-dependent cytotoxicity (Fabrizi, et al. 2001, Ilett, et al. 1973) and protein adducts occur prior to hepatotoxicity (Stevens and Anders 1981). Chloroform-dependent hepatotoxicity increases with dose (Larson, et al. 1994) and levels of cytotoxicity are related to the rate of chloroform biotransformation by Cyp2E1 (Brown, et al. 1974).
Blocking Cyp2E1 gene transcription (using the drug Bortezomib) blocks acetaminophen-, carbon tetrachloride-, and thioacetamide-dependent hepatotoxicity in a dose and time dependent manner (Park, et al. 2016).

Uncertainties and inconsistencies:
While the prevailing opinion in the literature is that the toxicity of these metabolites is the result of non-genotoxic mechanisms, there are studies that argue in favour of direct genotoxic effects. It is widely thought that any observed genotoxicity is actually ‘indirect’ and is the product of oxidative stress.

Quantitative understanding:
Unable to determine.

References:
Bechtold, M.M., Gee, D.L., Bruenner, U., Tappel, A.L., 1982. Carbon tetrachloride-mediated expiration of pentane and chloroform by the intact rat: the effects of pretreatment with diethyl maleate, SKF-525A and phenobarbital. Toxicol. Lett. 11, 165-171.
Brown, B.R.,Jr, Sipes, I.G., Sagalyn, A.M., 1974. Mechanisms of acute hepatic toxicity: chloroform, halothane, and glutathione. Anesthesiology 41, 554-561.
Caro, A.A., Cederbaum, A.I., 2004. Oxidative stress, toxicology, and pharmacology of CYP2E1. Annu. Rev. Pharmacol. Toxicol. 44, 27-42.
Fabrizi, L., Taylor, G.W., Edwards, R.J., Boobis, A.R., 2001. Adducts of the chloroform metabolite phosgene. Adv. Exp. Med. Biol. 500, 129-132.
Fransson-Steen, R., Goldsworthy, T.L., Kedderis, G.L., Maronpot, R.R., 1997. Furan-induced liver cell proliferation and apoptosis in female B6C3F1 mice. Toxicology 118, 195-204.
Kellert, M., Brink, A., Richter, I., Schlatter, J., Lutz, W.K., 2008. Tests for genotoxicity and mutagenicity of furan and its metabolite cis-2-butene-1,4-dial in L5178Y tk+/- mouse lymphoma cells. Mutation research 657, 127-32.
Larson, J.L., Wolf, D.C., Butterworth, B.E., 1994. Induced cytolethality and regenerative cell proliferation in the livers and kidneys of male B6C3F1 mice given chloroform by gavage. Fundamental and applied toxicology : official journal of the Society of Toxicology 23, 537-43.
Letteron, P., Labbe, G., Degott, C., Berson, A., Fromenty, B., Delaforge, M., Larrey, D., Pessayre, D., 1990. Mechanism for the protective effects of silymarin against carbon tetrachloride-induced lipid peroxidation and hepatotoxicity in mice. Evidence that silymarin acts both as an inhibitor of metabolic activation and as a chain-breaking antioxidant. Biochem. Pharmacol. 39, 2027-2034.
Martinez, M., Mourelle, M., Muriel, P., 1995. Protective effect of colchicine on acute liver damage induced by CCl4. Role of cytochrome P-450. J. Appl. Toxicol. 15, 49-52.
Moser, G.J., Foley, J., Burnett, M., Goldsworthy, T.L., Maronpot, R., 2009. Furan-induced dose–response relationships for liver cytotoxicity, cell proliferation, and tumorigenicity (furan-induced liver tumorigenicity). Experimental and Toxicologic Pathology 61, 101-111.
Park, W.J., Kim, S.Y., Kim, Y.R., Park, J.W., 2016. Bortezomib alleviates drug-induced liver injury by regulating CYP2E1 gene transcription. Int. J. Mol. Med. 37, 613-622.
Stevens, J.L., Anders, M.W., 1981. Effect of cysteine, diethyl maleate, and phenobarbital treatments on the hepatotoxicity of [1H]chloroform. Chem. Biol. Interact. 37, 207-217.
Takahashi, S., Takahashi, T., Mizobuchi, S., Matsumi, M., Morita, K., Miyazaki, M., Namba, M., Akagi, R., Hirakawa, M., 2002. Increased cytotoxicity of carbon tetrachloride in a human hepatoma cell line overexpressing cytochrome P450 2E1. J. Int. Med. Res. 30, 400-405.